# malonyl-CoA reductase / 3-hydroxypropionate dehydrogenase (NADP+)
KEGG ortholog K14468
Symbol: mcr
EC: 1.2.1.75, 1.1.1.298

## Reactions catalysed
3-Oxopropanoate + CoA + NADP+ <=> Malonyl-CoA + NADPH + H+ (R00740)
3-Hydroxypropanoate + NADP+ <=> 3-Oxopropanoate + NADPH + H+ (R09289)

## Pathways
Propanoate metabolism (map00640)
Carbon fixation pathways in prokaryotes (map00720)
Metabolic pathways (map01100)
Microbial metabolism in diverse environments (map01120)
Carbon metabolism (map01200)

## Modules
3-Hydroxypropionate bi-cycle (M00376)

## Functional classification
Enzymes > 1. Oxidoreductases > 1.1  Acting on the CH-OH group of donors > 1.1.1  With NAD+ or NADP+ as acceptor > 1.1.1.298  3-hydroxypropionate dehydrogenase (NADP+)
Enzymes > 1. Oxidoreductases > 1.2  Acting on the aldehyde or oxo group of donors > 1.2.1  With NAD+ or NADP+ as acceptor > 1.2.1.75  malonyl-CoA reductase (malonate semialdehyde-forming)

## Cross-references
GO: 0035527

## References
Zarzycki J et al. Identifying the missing steps of the autotrophic 3-hydroxypropionate CO2 fixation cycle in Chloroflexus aurantiacus. Proc Natl Acad Sci U S A 106:21317-22 (2009) doi:10.1073/pnas.0908356106
Hugler M et al. Malonyl-coenzyme A reductase from Chloroflexus aurantiacus, a key enzyme of the 3-hydroxypropionate cycle for autotrophic CO(2) fixation. J Bacteriol 184:2404-10 (2002) doi:10.1128/JB.184.9.2404-2410.2002
